MNXR167406: reaction in the MetaNetX namespace

Reaction: hexadecanoyl-CoA + 2-(9Z-octadecenoyl)-glycerol = 1-hexadecanoyl-2-(9Z-octadecenoyl)-sn-glycerol + CoA
Mass and charge balanced.
Compounds:
- hexadecanoyl-CoA (MNXM1106160; chebi:57379), C37H62N7O17P3S, charge -4, SMILES CCCCCCCCCCCCCCCC(=O)SCCNC(=O)CCNC(=O)[C@H](O)C(C)(C)COP(=O)([O-])OP(=O)([O-])OC[C@H]1O[C@@H](N2C=NC3=C2N=CN=C3N)[C@H](O)[C@@H]1OP(=O)([O-])[O-]
- 2-(9Z-octadecenoyl)-glycerol (MNXM12267; chebi:73990), C21H40O4, charge 0, SMILES CCCCCCCC/C=C\CCCCCCCC(=O)OC(CO)CO
- 1-hexadecanoyl-2-(9Z-octadecenoyl)-sn-glycerol (MNXM32795; chebi:75466), C37H70O5, charge 0, SMILES CCCCCCCC/C=C\CCCCCCCC(=O)O[C@@H](CO)COC(=O)CCCCCCCCCCCCCCC
- CoA (MNXM727276; chebi:57287), C21H32N7O16P3S, charge -4, SMILES CC(C)(COP(=O)([O-])OP(=O)([O-])OC[C@H]1O[C@@H](N2C=NC3=C2N=CN=C3N)[C@H](O)[C@@H]1OP(=O)([O-])[O-])[C@@H](O)C(=O)NCCC(=O)NCCS

The same reaction in each source database:
- Rhea 38071: 2-(9Z-octadecenoyl)-glycerol + hexadecanoyl-CoA = 1-hexadecanoyl-2-(9Z-octadecenoyl)-sn-glycerol + CoA
